A KEGG ortholog group

Functional classification:
KEGG Orthology (KO) > Not Included in Pathway or Brite > Unclassified: metabolism > Enzymes with EC numbers
Enzymes > 2. Transferases > 2.5  Transferring alkyl or aryl groups, other than methyl groups > 2.5.1  Transferring alkyl or aryl groups, other than methyl groups (only sub-subclass identified to date) > 2.5.1.109  this ortholog

The ortholog described above: brevianamide F prenyltransferase (deoxybrevianamide E-forming)
KEGG ortholog K21152
Symbol: notF, brePT
EC: 2.5.1.109

References:
Ding Y et al. Genome-based characterization of two prenylation steps in the assembly of the stephacidin and notoamide anticancer agents in a marine-derived Aspergillus sp. J Am Chem Soc 132:12733-40 (2010) doi:10.1021/ja1049302
Yin S et al. Identification of a brevianamide F reverse prenyltransferase BrePT from Aspergillus versicolor with a broad substrate specificity towards tryptophan-containing cyclic dipeptides. Appl Microbiol Biotechnol 97:1649-60 (2013) doi:10.1007/s00253-012-4130-0
